MNXR96254: Bile acid transport in via sodium symport

Reaction: Na(+) [side 1] + Bile salt [side 1] = Na(+) [side 2] + Bile salt [side 2]
Mass and charge balanced. Transport between compartments.
Compounds:
- Na(+) (MNXM27; chebi:29101), Na, charge 1, SMILES [Na+]
- Bile salt (MNXM44289; keggC:C01558), C24H40O5, charge 0, SMILES CC(CCC(=O)O)C1CCC2C3C(C[C@H](O)C12C)C1(C)CC[C@@H](O)C[C@H]1C[C@H]3O
EC numbers: 2.A.28.-.-

The same reaction in each source database:
- BiGG BILEt4 (Bile acid transport in via sodium symport): Sodium [cytosol] + Bile acid C24H39O5 [cytosol] = Sodium [extracellular] + Bile acid C24H39O5 [extracellular]
- ModelSEED rxn05510 (Bile acid transport in via sodium symport; BILEt4): Na+ [outside] + Bile acid [outside] = Na+ [inside] + Bile acid [inside]
